EC 1.18.1.2: ferredoxin-NADP+ reductase (BRENDA) (part 16 of 18)
Reaction: 2 reduced ferredoxin + NADP+ + H+ = 2 oxidized ferredoxin + NADPH

Cloning:
- co-expression of wild-type and mutant ferredoxin and Fd-NADP+ reductases in Escherichia coli strain BL21(DE3); Zea mays [Kimata-Ariga 2010]
- expressed in Brassica oleracea variant acephala f. tricolor cultivar white pigeon; Brassica napus [Tewari 2014]
- expressed in Escherichia coli; Plasmodium falciparum, Leptospira interrogans, Anabaena sp., Pseudomonas putida, Chlorobaculum tepidum, Zea mays, Synechocystis sp. PCC 6803, Chlamydomonas reinhardtii [Kimata-Ariga 2007, Milani 2007, Nascimento 2007, Goni 2008, Yeom 2009a, Seo 2016, Shinohara 2017, Grzyb 2018, Mosebach 2017]
- expressed in Escherichia coli ArcticExpress RIL cells; Pseudomonas aeruginosa [Wang 2007]
- expressed in Escherichia coli as recombinant protein; Hydrogenobacter thermophilus [Ikeda 2009]
- expressed in Escherichia coli BL21(DE3) cells; Pseudomonas putida, Chlorobaculum tepidum, Leptospira interrogans, Arabidopsis thaliana [Lee 2007b, Seo 2016, Soldano 2014, Koskela 2018]
- expressed in Escherichia coli JM109 cells; Escherichia coli [Takeda 2010]
- expressed in Escherichia coli TG1 cells; Zea mays [Kinoshita 2017]
- expressed in Escherichia coli Tuner(DE3) cells; Bacillus subtilis [Seo 2014]
- expressed in Escherichia coli Tuner(DE3)pLacI cells; Chlorobaculum tepidum [Muraki 2008]
- expressed in Pichia pastoris; Pseudomonas aeruginosa [Wang 2008]
- expressed via plasmid in Escherichia coli; Anabaena sp. [Peregrina 2009]
- expressed via plasmid in Escherichia coli strain BL21(DE3); Pseudomonas putida [Yeom 2009b]
- expression in an enzyme knock-out Eschwerichia coli strain; Xanthomonas axonopodis [Tondo 2011]
- expression in Escherichia coli; Synechocystis sp., Sulfurisphaera tokodaii, Escherichia coli, Pisum sativum, Alcanivorax borkumensis, Zea mays, Rhodobacter capsulatus [Sato 2011, Yan 2014, Musumeci 2011, Teimoori 2012, Lee 2011, Bortolotti 2009]
- expression in Escherichia coli, no posttranslational modification of the recombinant enzyme, the recombinant enzyme shows 26% of native enzyme activity; Chlamydomonas reinhardtii [Decottignies 2003]
- expression in Nicotiana tabacum; Pisum sativum, Nostoc sp. [Rodriguez 2007, Giro 2011]
- expression of N-terminally truncated gene petH; Synechocystis sp. [Cassan 2005]
- expression of wild-type and mutant enzymes; Anabaena sp. [Faro 2002]
- expression of wild-type and mutant enzymes in Escherichia coli strain 0225 and BL21(DE3); Anabaena sp. [Tejero 2003]
- expression of wild-type and mutant enzymes in Escherichia coli strain BL21(DE3); Anabaena sp. [Nogues 2004]
- functional expression of chimeric enzyme, comprising the root NADP-binding domain and the leaf FAD-binding domain, in Escherichia coli; Spinacia oleracea [Aliverti 2004]
- gene BOV-0348, recombinant expression of His-tagged enzyme in Escherichia coli strain BL21(DE3); Brucella ovis [Perez-Amigot 2019]
- gene fpr, DNA and amino acid sequence determination and analysis, overexpression in Escherichia coli; Rhodobacter capsulatus [Bittel 2003]
- gene fprA, expression of the soluble enzyme in Escherichia coli strain BL21(DE3); Mycobacterium tuberculosis [Fischer 2002]
- gene petH, DNA and amino acid sequence determination and analysis; Synechococcus elongatus [Nakajima 2002]
- gene RFNR1, promoter activity analysis, recombinant expression of GFP-tagged isozyme in Arabidopsis thaliana, expression analysis; Arabidopsis thaliana [Grabsztunowicz 2021]
- gene RFNR2, promoter activity analysis, recombinant expression of GFP-tagged isozyme in Arabidopsis thaliana, expression analysis; Arabidopsis thaliana [Grabsztunowicz 2021]
- mtFNR, sequence comparison and phylogenetic analysis, real-time quantitative RT-PCR expression ananlysis, recombinant expression of the His-tagged enzyme in Escherichia coli strain Rosetta (DE3); Cryptosporidium parvum [Lei 2010]
- overexpressed as recombinant protein in Escherichia coli; Toxoplasma gondii [Singh 2008]
- overexpressed in Escherichia coli; Plasmodium falciparum [Crobu 2009, Balconi 2009]
- recombinant expression of the NfnAB complex of Thermotoga maritima in Escherichia coli strain under aerobic conditions; Thermotoga maritima [Demmer 2015]
- recombinant protein; Toxoplasma gondii [Singh 2009]
- two forms, one lacks the first 28 amino acid residues, has full diaphorase activity but reduced NADPH/cytochrome-c activity; Spinacia oleracea [Aliverti 1990]

Purification:
- 34 kDa enzyme form, 78 kDa complexed enzyme by cation exchange chromatography, and gel filtration, active 45 kDa enzyme form to homogeneity by ammonium sulfate precipitation, DEAE ion exchange chromatography, and gel filtration; Synechococcus elongatus [Nakajima 2002]
- ammonium sulfate precipitation and anion exchange column chromatography; Chlorobaculum tepidum [Seo 2016]
- ammonium sulfate precipitation, gel filtration, the TSK column chromatography, and MonoQ column chromatography; Triticum aestivum [Grzyb 2008]
- ammonium sulfate precipitation, Matrex Red A column chromatography, DEAE-5PW column chromatography, hydroxyapatite column chromatography, and Superdex-200 gel filtration; Chlorobaculum tepidum [Muraki 2008]
- ammonium sulfate precipitation. gel filtration, the TSK column chromatography, and MonoQ column chromatography; Triticum aestivum [Grzyb 2008]
- butyl Toyopearl column chromatography and DEAE Sepharose column chromatography; Escherichia coli [Takeda 2010]
- DEAE-Sepharose column chromatography and Sephacryl S-300 gel filtration; Pseudomonas putida [Lee 2007b]
- expressed in Escherichia coli; Leptospira interrogans [Nascimento 2006]
- from spinach leaves in several steps, to homogeneity; Spinacia oleracea [Grzyb 2004]
- His-Trap column chromatography, Ni-NTA column chromatography, and S100 gel filtration; Pyrococcus furiosus [Nguyen 2017]
- HisPur cobalt resin column chromatography and Superdex 200 gel filtration; Arabidopsis thaliana [Koskela 2018]
- HisTrap column chromatography; Synechocystis sp. [Szczepaniak 2013]
- hydroxyapatite column chromatography and Mono Q column chromatography; Bacillus subtilis [Seo 2014]
- native enzyme from cell extract 86fold to homogeneity by several chromatographic steps; Bacillus subtilis [Seo 2004]
- Ni-NTA affinity chromatography; Leptospira interrogans [Nascimento 2007]
- partial; Alcanivorax borkumensis [Teimoori 2012]
- phenyl-Superose column chromatography; Plasmodium falciparum [Kimata-Ariga 2007]
- preparation of phycobilisomes by sucrose density gradient centrifugation; Synechococcus sp. [Gomez-Lojero 2003]
- purification method development for cytochrome b6f -associated ferredoxin:NADP+ oxidoreductase, overview; Spinacia oleracea [Szymanska 2010]
- Q-Sepharose Fast Flow column chromatography and Sephadex G-50 gel filtration; Pseudomonas aeruginosa [Wang 2007]
- recombinant chimeric enzyme, comprising the root NADP-binding domain and the leaf FAD-binding domain, from Escherichia coli; Spinacia oleracea [Aliverti 2004]
- recombinant enzyme from Escherichia coli to homogeneity, native enzyme about 400fold to homogeneity; Rhodobacter capsulatus [Bittel 2003]
- recombinant His-tagged enzyme from Escherichia coli strain BL21(DE3) by nickel affinity chromatography; Brucella ovis [Perez-Amigot 2019]
- recombinant His-tagged mtFNR to homogeneity from Escherichia coli by nickel affinity chromatography; Cryptosporidium parvum [Lei 2010]
- recombinant NfnAB complex of Thermotoga maritima from Escherichia coli strain under aerobic conditions by ultracentrifugation, and heat treatment for 30 min at 80°C, the supernatant is further purified by affinity chromatography and ultrafiltration. Iron-sulfur cluster reconstitution in 100 mM Tris-HCl, pH 7.5, containing 8 mM DTT, 0.01 mM FAD, 2 mM cysteine, and 1.5 mM FeSO4 at room temperature for 1 h under strictly anaerobic conditions; Thermotoga maritima [Demmer 2015]
- recombinant wild-type and mutant enzymes from Escherichia coli; Anabaena sp. [Tejero 2003]
- recombinant wild-type and mutant enzymes from Escherichia coli strain Bl21(DE3); Anabaena sp. [Nogues 2004]
- recombinant wild-type and mutant ferredoxin and Fd-NADP+ reductases from Escherichia coli strain BL21(DE3) the latter as homodimers, separation to monomers and crosslinking, further purification of crosslinked complexes by anion exchange chromatography and gel filtration; Zea mays [Kimata-Ariga 2010]
- soluble enzyme by ultracentrifugation, DEAE ion exchange chromatography, dialysis, and hydroxyapatite chromatography; Escherichia coli [Jarrett 2002]
- soluble recombinant enzyme from Escherichia coli strain BL21(DE3) to homogeneity by ammonium sulfate fractionation, gel filtration, and anion-exchange chromatography; Mycobacterium tuberculosis [Fischer 2002]
- TALON-cobalt column chromatography; Leptospira interrogans [Soldano 2014]
- ultrafiltration and Sephadex G-50 gel filtration; Pseudomonas aeruginosa [Wang 2008]

Renaturation:
- equilibrium unfolding of enzyme by urea is a cooperative process where no stabilization of any partially folded intermediate of protein is observed. In comparison, unfolding by guanidinium chloride proceeds through intermediates that are stabilized by interaction of protein with guanidinium chloride. At a guanidinium chloride concentration of 0.8 M, stabilization of apoprotein is observed, resulting from direct binding of the guanidinium cation to protein; Mycobacterium tuberculosis [Shukla 2005]
- on thermal treatment, native enzyme undergoes partial denaturation with unfolding of only the FAD-binding domain and release of the protein-bound flavin. Thermal treatment in presence of either 150 mM NaCl or KCl or 0.01 mM MgCl2 or CaCl2 or pH of 6.0, results in a highly cooperative and complete thermal unfolding of the protein. Cations and pH 6.0 destabilize only the heat-stable NADP-binding domain; Mycobacterium tuberculosis [Bhatt 2005]

Application:
- agriculture (design of an in vivo system to optimize flavodoxin reduction and NADP+ regeneration under stress using a version of cyanobacterial ferredoxinNADP+ reductase without the thylakoid-binding domain. Co-expression of the two soluble flavoproteins in the chloroplast stroma of Nicotiana tabacum results in lines displaying maximal tolerance to redox-cycling oxidants, lower damage and decreased reactive oxygen species accumulation); Nostoc sp. [Giro 2011]
- agriculture (expression of full-length cDNA of leaf-type ferredoxin-NADP+-oxidoreductase leads to altered chlorophyll fluorescence and growth in Arabidopsis thaliana and Oryza sativa. Overexpression of isoform LFNR1 affects the nitrogen assimilation pathway without inhibition of photosynthesis under normal conditions. The endogenous protein level of Oryz sativa LFNR is suppressed in LFNR1 overexpressing rice plants, leading to changes in the stoichiometry of the two LFNR isoforms within the thylakoid and soluble fractions); Oryza sativa Japonica Group [Higuchi-Takeuchi 2011]
- agriculture (expression of full-length cDNA of leaf-type ferredoxin-NADP+-oxidoreductase leads to altered chlorophyll fluorescence and growth in Arabidopsis thaliana and Oryza sativa. Overexpression of isoform LFNR2 leads to the impairment of photosynthetic linear electron transport as well as ferredoxin-dependent cyclic electron flow around photosystem I. The endogenous protein level of Oryza sativa LFNR is suppressed in LFNR2 overexpressing rice plants, leading to changes in the stoichiometry of the two LFNR isoforms within the thylakoid and soluble fractions); Oryza sativa Japonica Group [Higuchi-Takeuchi 2011]
- agriculture (heterologous expression of enzyme in Nicotiana tabacum shows transgenic protein distribution between thylakoid membranes and chloroplast stroma. Thylakoids of transgenic plants with 5fold increase in enzyme protein show only about 20% increase in electron transport from water to NADP+. transgenic plants fail to show significant differences in CO2 assimilation rates but show enhanced tolerance to photooxidative damage and redox-cycling herbicides); Pisum sativum [Rodriguez 2007]
- biotechnology (enzyme can be an electron source in biotechnological applications); Escherichia coli [Jarrett 2002]

Names used:
- enzyme belongs more to the plant-type enzyme family than to the bacterial-type enzyme family; Cyanophora paradoxa [Ceccarelli 2004]
- enzyme belongs to the bacterial-type enzyme family; Escherichia coli, Azotobacter vinelandii [Ceccarelli 2004]
- enzyme belongs to the plant-type enzyme family; Chlamydomonas reinhardtii, Spinacia oleracea, Rhodobacter capsulatus, Anabaena sp. [Ceccarelli 2004]
- enzyme belongs to the plant-type enzyme family, result of lateral gene transfer; Leptospira interrogans [Ceccarelli 2004]
- formerly termed thylakoid-bound diaphorase; Pisum sativum [Carrillo 2003]
- leaf-type, or chloroplast, or photosynthetic LFNR; Spinacia oleracea, Zea mays, Nicotiana tabacum, Arabidopsis thaliana [Benz 2010]
- ABO_0145; Alcanivorax borkumensis [Teimoori 2012]
- adrenodoxin reductase; Anabaena sp. [Peregrina 2010]
- AnFNR (FNR from Anabaena PCC 7119); Anabaena sp. [Peregrina 2009]
- BoFPR; Brucella ovis [Perez-Amigot 2019]
- BOV-0348; Brucella ovis [Perez-Amigot 2019]
- BsFNR; Bacillus subtilis [Seo 2015b]
- CT1512; Chlorobaculum tepidum [Ittarat 2021]
- cytochrome b6f -associated ferredoxin:NADP+ oxidoreductase; Spinacia oleracea [Szymanska 2010]
- Fd-NADP+ reductase; Equisetum arvense, Plasmodium falciparum, Chlorobaculum tepidum, Zea mays [Teshima 2003, Kimata-Ariga 2007, Muraki 2008, Kimata-Ariga 2010]
- ferredoxin (flavodoxin)-(reduced) nicotinamide adenine dinucleotide phosphate reductase; Rhodobacter capsulatus [Bittel 2003]
- ferredoxin (flavodoxin)-NAD(P)H reductase; Escherichia coli, Spinacia oleracea, Pisum sativum, Zea mays, Rhodobacter capsulatus, Azotobacter vinelandii, Capsicum annuum, Anabaena sp., Cyanobacteria [Carrillo 2003]
- ferredoxin (flavodoxin)-NADP(H) reductase; Cyanophora paradoxa, Chlamydomonas reinhardtii, Escherichia coli, Spinacia oleracea, Rhodobacter capsulatus, Azotobacter vinelandii, Anabaena sp., Leptospira interrogans [Ceccarelli 2004, Bittel 2003]
- ferredoxin (flavodoxin):NADP+ oxidoreductase; Escherichia coli [Wan 2002, Jarrett 2002]
- ferredoxin NADP oxidoreductase; Pyrococcus furiosus [Nguyen 2017]
- ferredoxin NADP reductase; Pseudomonas aeruginosa [Wang 2008]
- ferredoxin NADP(H) oxidoreductase; Agarophyton chilense [Vorphal 2017]
- ferredoxin NADP+ oxidoreductase; Triticum aestivum [Moolna 2010]
- ferredoxin NADP+ reductase; Pseudomonas aeruginosa, Zea mays [Wang 2007, Kinoshita 2017, Kinoshita 2015, Boonma 2017]
- ferredoxin nicotinamide adenine dinucleotide phosphate reductase; Pseudomonas aeruginosa [Wang 2008]
- ferredoxin-NAD(P)+ oxidoreductase; Chlorobaculum tepidum [Seo 2016]
- ferredoxin-NAD(P)+ reductase; Chlorobaculum tepidum [Seo 2016, Seo 2018]
- ferredoxin-NAD(P)H reductase; Escherichia coli, Spinacia oleracea, Pisum sativum, Zea mays, Rhodobacter capsulatus, Azotobacter vinelandii, Capsicum annuum, Anabaena sp., Cyanobacteria [Carrillo 2003]
- ferredoxin-NADP reductase; Helianthus annuus, Escherichia coli [Talts 2007, Yan 2015]
- Ferredoxin-NADP(+) reductase; Equisetum arvense, Plasmodium falciparum, Chlorobaculum tepidum [Teshima 2003, Kimata-Ariga 2007, Milani 2007, Muraki 2008]
- ferredoxin-NADP(H) oxidoreductase; Spinacia oleracea, Zea mays, Nicotiana tabacum, Arabidopsis thaliana [Benz 2010]
- ferredoxin-NADP(H) reductase; Rhodobacter capsulatus, Cyanophora paradoxa, Chlamydomonas reinhardtii, Escherichia coli, Spinacia oleracea, Azotobacter vinelandii, Anabaena sp., Leptospira interrogans, Zea mays [Perez-Dorado 2004, Ceccarelli 2004, Nascimento 2007, Dumit 2010, Valle 2015]

References:
[Aliverti 1990] Aliverti, A.; Jansen, T.; Zanetti, G.; Ronchi, S.; Herrmann, R.G.; Curti, B. Expression in Escherichia coli of ferredoxin:NADP+ reductase from spinach. Bacterial synthesis of the holoflavoprotein and of an active enzyme form lacking the first 28 amino acid residues of the sequence (1990), Eur. J. Biochem., 191, 551-555.
[Perez-Dorado 2004] Perez-Dorado, I.; Bittel, C.; Cortez, N.; Hermoso, J.A. Crystallization and preliminary X-ray diffraction analysis of ferredoxin-NADP(H) reductase from Rhodobacter capsulatus (2004), Acta Crystallogr. Sect. D, 60, 2332-2335.
[Wan 2002] Wan, J.T.; Jarrett, J.T. Electron acceptor specificity of ferredoxin (flavodoxin):NADP+ oxidoreductase from Escherichia coli (2002), Arch. Biochem. Biophys., 406, 116-126.
[Seo 2004] Seo, D.; Kamino, K.; Inoue, K.; Sakurai, H. Purification and characterization of ferredoxin-NADP+ reductase encoded by Bacillus subtilis yumC (2004), Arch. Microbiol., 182, 80-89.
[Gomez-Lojero 2003] Gomez-Lojero, C.; Perez-Gomez, B.; Shen, G.; Schluchter, W.M.; Bryant, D.A. Interaction of ferredoxin:NADP+ oxidoreductase with phycobilisomes and phycobilisome substructures of the cyanobacterium Synechococcus sp. strain PCC 7002 (2003), Biochemistry, 42, 13800-13811.
[Nogues 2004] Nogues, I.; Tejero, J.; Hurley, J.K.; Paladini, D.; Frago, S.; Tollin, G.; Mayhew, S.G.; Gomez-Moreno, C.; Ceccarelli, E.A.; Carrillo, N.; Medina, M. Role of the C-terminal tyrosine of ferredoxin-nicotinamide adenine dinucleotide phosphate reductase in the electron transfer processes with its protein partners ferredoxin and flavodoxin (2004), Biochemistry, 43, 6127-6137.
[Aliverti 2004] Aliverti, A.; Pandini, V.; Zanetti, G. Domain exchange between isoforms of ferredoxin-NADP+ reductase produces a functional enzyme (2004), Biochim. Biophys. Acta, 1696, 93-101.
[Ceccarelli 2004] Ceccarelli, E.A.; Arakaki, A.K.; Cortez, N.; Carrillo, N. Functional plasticity and catalytic efficiency in plant and bacterial ferredoxin-NADP(H) reductases (2004), Biochim. Biophys. Acta, 1698, 155-165.
[Fischer 2002] Fischer, F.; Raimondi, D.; Aliverti, A.; Zanetti, G. Mycobacterium tuberculosis FprA, a novel bacterial NADPH-ferredoxin reductase (2002), Eur. J. Biochem., 269, 3005-3013.
[Faro 2002] Faro, M.; Frago, S.; Mayoral, T.; Hermoso, J.A.; Sanz-Aparicio, J.; Gomez-Moreno, C.; Medina, M. Probing the role of glutamic acid 139 of Anabaena ferredoxin-NADP+ reductase in the interaction with substrates (2002), Eur. J. Biochem., 269, 4938-4947.
[Carrillo 2003] Carrillo, N.; Ceccarelli, E.A. Open questions in ferredoxin-NADP+ reductase catalytic mechanism (2003), Eur. J. Biochem., 270, 1900-1915.
[Jarrett 2002] Jarrett, J.T.; Wan, J.T. Thermal inactivation of reduced ferredoxin (flavodoxin):NADP+ oxidoreductase from Escherichia coli (2002), FEBS Lett., 529, 237-242.
[Teshima 2003] Teshima, K.; Fujita, S.; Hirose, S.; Nishiyama, D.; Kurisu, G.; Kusunoki, M.; Kimata-Ariga, Y.; Hase, T. A ferredoxin Arg-Glu pair important for efficient electron transfer between ferredoxin and ferredoxin-NADP(+) reductase (2003), FEBS Lett., 546, 189-194.
[Bittel 2003] Bittel, C.; Tabares, L.C.; Armesto, M.; Carrillo, N.; Cortez, N. The oxidant-responsive diaphorase of Rhodobacter capsulatus is a ferredoxin (flavodoxin)-NADP(H) reductase (2003), FEBS Lett., 553, 408-412.
[Tejero 2003] Tejero, J.; Martinez-Julvez, M.; Mayoral, T.; Luquita, A.; Sanz-Aparicio, J.; Hermoso, J.A.; Hurley, J.K.; Tollin, G.; Gomez-Moreno, C.; Medina, M. Involvement of the pyrophosphate and the 2'-phosphate binding regions of ferredoxin-NADP+ reductase in coenzyme specificity (2003), J. Biol. Chem., 278, 49203-49214.
[Cassan 2005] Cassan, N.; Lagoutte, B.; Setif, P. Ferredoxin-NADP+ reductase. Kinetics of electron transfer, transient intermediates, and catalytic activities studied by flash-absorption spectroscopy with isolated photosystem I and ferredoxin (2005), J. Biol. Chem., 280, 25960-25972.
[Grzyb 2004] Grzyb, J.; Waloszek, A.; Latowski, D.; Wieckowski, S. Effect of cadmium on ferredoxin:NADP+ oxidoreductase activity (2004), J. Inorg. Biochem., 98, 1338-1346.
[Nakajima 2002] Nakajima, M.; Sakamoto, T.; Wada, K. The complete purification and characterization of three forms of ferredoxin-NADP+ oxidoreductase from a thermophilic cyanobacterium Synechococcus elongatus (2002), Plant Cell Physiol., 43, 484-493.
[Decottignies 2003] Decottignies, P.; Flesch, V.; Gerard-Hirne, C.; Le Marechal, P. Role of positively charged residues in Chlamydomonas reinhardtii ferredoxin-NADP+-reductase (2003), Plant Physiol. Biochem., 41, 637-642.
[Nascimento 2006] Nascimento, A.S.; Ferrarezi, T.; Catalano-Dupuy, D.L.; Ceccarelli, E.A.; Polikarpov, I. Crystallization and preliminary X-ray diffraction studies of ferredoxin reductase from Leptospira interrogans (2006), Acta Crystallogr. Sect. F, 62, 662-664.
[Shukla 2005] Shukla, N.; Bhatt, A.N.; Aliverti, A.; Zanetti, G.; Bhakuni, V. Guanidinium chloride- and urea-induced unfolding of FprA, a mycobacterium NADPH-ferredoxin reductase: stabilization of an apo-protein by GdmCl (2005), FEBS J., 272, 2216-2224.
[Kimata-Ariga 2007] Kimata-Ariga, Y.; Kurisu, G.; Kusunoki, M.; Aoki, S.; Sato, D.; Kobayashi, T.; Kita, K.; Horii, T.; Hase, T. Cloning and characterization of ferredoxin and ferredoxin-NADP+ reductase from human malaria parasite (2007), J. Biochem., 141, 421-428.
[Milani 2007] Milani, M.; Balconi, E.; Aliverti, A.; Mastrangelo, E.; Seeber, F.; Bolognesi, M.; Zanetti, G. Ferredoxin-NADP(+) reductase from Plasmodium falciparum undergoes NADP(+)-dependent dimerization and inactivation: functional and crystallographic analysis (2007), J. Mol. Biol., 367, 501-513.
[Rodriguez 2007] Rodriguez, R.E.; Lodeyro, A.; Poli, H.O.; Zurbriggen, M.; Peisker, M.; Palatnik, J.F.; Tognetti, V.B.; Tschiersch, H.; Hajirezaei, M.R.; Valle, E.M.; Carrillo, N. Transgenic tobacco plants overexpressing chloroplastic ferredoxin-NADP(H) reductase display normal rates of photosynthesis and increased tolerance to oxidative stress (2007), Plant Physiol., 143, 639-649.
[Bhatt 2005] Bhatt, A.N.; Shukla, N.; Aliverti, A.; Zanetti, G.; Bhakuni, V. Modulation of cooperativity in Mycobacterium tuberculosis NADPH-ferredoxin reductase: cation-and pH-induced alterations in native conformation and destabilization of the NADP+-binding domain (2005), Protein Sci., 14, 980-992.
[Muraki 2008] Muraki, N.; Seo, D.; Shiba, T.; Sakurai, T.; Kurisu, G. Crystallization and preliminary X-ray studies of ferredoxin-NAD(P)+ reductase from Chlorobium tepidum (2008), Acta Crystallogr. Sect. F, 64, 186-189.
[Wang 2007] Wang, A.; Zeng, Y.; Han, H.; Weeratunga, S.; Morgan, B.N.; Moenne-Loccoz, P.; Schoenbrunn, E.; Rivera, M. Biochemical and structural characterization of Pseudomonas aeruginosa Bfd and FPR: ferredoxin NADP+ reductase and not ferredoxin is the redox partner of heme oxygenase under iron-starvation conditions (2007), Biochemistry, 46, 12198-12211.
[Wang 2008] Wang, A.; Rodriguez, J.C.; Han, H.; Schoenbrunn, E.; Rivera, M. X-ray crystallographic and solution state nuclear magnetic resonance spectroscopic investigations of NADP+ binding to ferredoxin NADP reductase from Pseudomonas aeruginosa (2008), Biochemistry, 47, 8080-8093.
[Nascimento 2007] Nascimento, A.S.; Catalano-Dupuy, D.L.; Bernardes, A.; Neto, M.d.e..O.; Santos, M.A.; Ceccarelli, E.A.; Polikarpov, I. Crystal structures of Leptospira interrogans FAD-containing ferredoxin-NADP+ reductase and its complex with NADP+ (2007), BMC Struct. Biol., 7, 69.
[Lee 2007b] Lee, Y.; Yeom, J.; Kang, Y.S.; Kim, J.; Sung, J.S.; Jeon, C.O.; Park, W. Molecular characterization of fprB (ferredoxin-NADP+ reductase) in Pseudomonas putida KT2440 (2007), J. Microbiol. Biotechnol., 17, 1504-1512.
[Talts 2007] Talts, E.; Oja, V.; Raemma, H.; Rasulov, B.; Anijalg, A.; Laisk, A. Dark inactivation of ferredoxin-NADP reductase and cyclic electron flow under far-red light in sunflower leaves (2007), Photosynth. Res., 94, 109-120.
[Grzyb 2008] Grzyb, J.; Malec, P.; Rumak, I.; Garstka, M.; Strzalka, K. Two isoforms of ferredoxin:NADP(+) oxidoreductase from wheat leaves: purification and initial biochemical characterization (2008), Photosynth. Res., 96, 99-112.
[Goni 2008] Goni, G.; Serrano, A.; Frago, S.; Hervas, M.; Peregrina, J.R.; De la Rosa, M.A.; Gomez-Moreno, C.; Navarro, J.A.; Medina, M. Flavodoxin-mediated electron transfer from photosystem I to ferredoxin-NADP+ reductase in Anabaena: role of flavodoxin hydrophobic residues in protein-protein interactions (2008), Biochemistry, 47, 1207-1217.
[Peregrina 2009] Peregrina, J.R.; Herguedas, B.; Hermoso, J.A.; Martinez-Julvez, M.; Medina, M. Protein motifs involved in coenzyme interaction and enzymatic efficiency in anabaena ferredoxin-NADP+ reductase (2009), Biochemistry, 48, 3109-3119.
[Crobu 2009] Crobu, D.; Canevari, G.; Milani, M.; Pandini, V.; Vanoni, M.A.; Bolognesi, M.; Zanetti, G.; Aliverti, A. Plasmodium falciparum ferredoxin-NADP+ reductase His286 plays a dual role in NADP(H) binding and catalysis (2009), Biochemistry, 48, 9525-9533.
[Balconi 2009] Balconi, E.; Pennati, A.; Crobu, D.; Pandini, V.; Cerutti, R.; Zanetti, G.; Aliverti, A. The ferredoxin-NADP+ reductase/ferredoxin electron transfer system of Plasmodium falciparum (2009), FEBS J., 276, 3825-3836.
[Ikeda 2009] Ikeda, T.; Nakamura, M.; Arai, H.; Ishii, M.; Igarashi, Y. Ferredoxin-NADP reductase from the thermophilic hydrogen-oxidizing bacterium, Hydrogenobacter thermophilus TK-6 (2009), FEMS Microbiol. Lett., 297, 124-130.
[Yeom 2009a] Yeom, J.; Jeon, C.O.; Madsen, E.L.; Park, W. Ferredoxin-NADP+ reductase from Pseudomonas putida functions as a ferric reductase (2009), J. Bacteriol., 191, 1472-1479.
[Yeom 2009b] Yeom, J.; Jeon, C.O.; Madsen, E.L.; Park, W. In vitro and in vivo interactions of ferredoxin-NADP+ reductases in Pseudomonas putida (2009), J. Biochem., 145, 481-491.
[Singh 2009] Singh, K.; Bhakuni, V. Guanidine hydrochloride- and urea-induced unfolding of Toxoplasma gondii ferredoxin-NADP+ reductase: stabilization of a functionally inactive holo-intermediate (2009), J. Biochem., 145, 721-731.
[Singh 2008] Singh, K.; Bhakuni, V. Toxoplasma gondii ferredoxin-NADP+ reductase: Role of ionic interactions in stabilization of native conformation and structural cooperativity (2008), Proteins, 71, 1879-1888.
[Kimata-Ariga 2010] Kimata-Ariga, Y.; Sakakibara, Y.; Ikegami, T.; Hase, T. Electron transfer of site-specifically cross-linked complexes between ferredoxin and ferredoxin-NADP+ reductase (2010), Biochemistry, 49, 10013-10023.
[Peregrina 2010] Peregrina, J.R.; Sanchez-Azqueta, A.; Herguedas, B.; Martinez-Julvez, M.; Medina, M. Role of specific residues in coenzyme binding, charge-transfer complex formation, and catalysis in Anabaena ferredoxin NADP+-reductase (2010), Biochim. Biophys. Acta, 1797, 1638-1646.
[Moolna 2010] Moolna, A.; Bowsher, C.G. The physiological importance of photosynthetic ferredoxin NADP+ oxidoreductase (FNR) isoforms in wheat (2010), J. Exp. Bot., 61, 2669-2681.
[Dumit 2010] Dumit, V.I.; Essigke, T.; Cortez, N.; Ullmann, G.M. Mechanistic insights into ferredoxin-NADP(H) reductase catalysis involving the conserved glutamate in the active site (2010), J. Mol. Biol., 397, 814-825.
[Szymanska 2010] Szymanska, R.; Dluzewska, J.; Slesak, I.; Kruk, J. Ferredoxin:NADP+ oxidoreductase bound to cytochrome b6f complex is active in plastoquinone reduction: implications for cyclic electron transport (2010), Physiol. Plant., 141, 289-298.
[Lei 2010] Lei, C.; Rider, S.D.; Wang, C.; Zhang, H.; Tan, X.; Zhu, G. The apicomplexan Cryptosporidium parvum possesses a single mitochondrial-type ferredoxin and ferredoxin:NADP+ reductase system (2010), Protein Sci., 19, 2073-2084.
[Benz 2010] Benz, J.P.; Lintala, M.; Soll, J.; Mulo, P.; Boelter, B. A new concept for ferredoxin-NADP(H) oxidoreductase binding to plant thylakoids (2010), Trends Plant Sci., 15, 608-613.
[Takeda 2010] Takeda, K.; Sato, J.; Goto, K.; Fujita, T.; Watanabe, T.; Abo, M.; Yoshimura, E.; Nakagawa, J.; Abe, A.; Kawasaki, S.; Niimura, Y. Escherichia coli ferredoxin-NADP+ reductase and oxygen-insensitive nitroreductase are capable of functioning as ferric reductase and of driving the Fenton reaction (2010), Biometals, 23, 727-737.
[Sato 2011] Sato, J.; Takeda, K.; Nishiyama, R.; Watanabe, T.; Abo, M.; Yoshimura, E.; Nakagawa, J.; Abe, A.; Kawasaki, S.; Niimura, Y. Synechocystis ferredoxin-NADP+ oxidoreductase is capable of functioning as ferric reductase and of driving the Fenton reaction in the absence or presence of free flavin (2011), Biometals, 24, 311-321.
[Yan 2014] Yan, Z.; Nam, Y.W.; Fushinobu, S.; Wakagi, T. Sulfolobus tokodaii ST2133 is characterized as a thioredoxin reductase-like ferredoxin:NADP+ oxidoreductase (2014), Extremophiles, 18, 99-110.
[Musumeci 2011] Musumeci, M.A.; Botti, H.; Buschiazzo, A.; Ceccarelli, E.A. Swapping FAD binding motifs between plastidic and bacterial ferredoxin-NADP(H) reductases (2011), Biochemistry, 50, 2111-2122.
[Teimoori 2012] Teimoori, A.; Ahmadian, S.; Madadkar-Sobhani, A. Biochemical characterization of two recombinant ferredoxin reductases from Alcanivorax borkumensis SK2 (2012), Biotechnol. Appl. Biochem., 59, 457-464.
[Lee 2011] Lee, Y.H.; Ikegami, T.; Standley, D.M.; Sakurai, K.; Hase, T.; Goto, Y. Binding energetics of ferredoxin-NADP+ reductase with ferredoxin and its relation to function (2011), ChemBioChem, 12, 2062-2070.
[Giro 2011] Giro, M.; Ceccoli, R.D.; Poli, H.O.; Carrillo, N.; Lodeyro, A.F. An in vivo system involving co-expression of cyanobacterial flavodoxin and ferredoxin-NADP(+) reductase confers increased tolerance to oxidative stress in plants (2011), FEBS open bio, 1, 7-13.
[Higuchi-Takeuchi 2011] Higuchi-Takeuchi, M.; Ichikawa, T.; Kondou, Y.; Matsui, K.; Hasegawa, Y.; Kawashima, M.; Sonoike, K.; Mori, M.; Hirochika, H.; Matsui, M. Functional analysis of two isoforms of leaf-type ferredoxin-NADP(+)-oxidoreductase in rice using the heterologous expression system of Arabidopsis (2011), Plant Physiol., 157, 96-108.
[Tondo 2011] Tondo, M.L.; Musumeci, M.A.; Delprato, M.L.; Ceccarelli, E.A.; Orellano, E.G. Structural-functional characterization and physiological significance of ferredoxin-NADP reductase from Xanthomonas axonopodis pv. citri (2011), PLoS ONE, 6, e27124.
[Bortolotti 2009] Bortolotti, A.; Perez-Dorado, I.; Goni, G.; Medina, M.; Hermoso, J.A.; Carrillo, N.; Cortez, N. Coenzyme binding and hydride transfer in Rhodobacter capsulatus ferredoxin/flavodoxin NADP(H) oxidoreductase (2009), Biochim. Biophys. Acta, 1794, 199-210.
[Valle 2015] Valle, L.; Abatedaga, I.; Vieyra, F.E.; Bortolotti, A.; Cortez, N.; Borsarelli, C.D. Enhancement of photophysical and photosensitizing properties of flavin adenine dinucleotide by mutagenesis of the C-terminal extension of a bacterial flavodoxin reductase (2015), Chemphyschem, 16, 872-883 .
[Demmer 2015] Demmer, J.K.; Huang, H.; Wang, S.; Demmer, U.; Thauer, R.K.; Ermler, U. Insights into flavin-based electron bifurcation via the NADH-dependent reduced ferredoxin NADP oxidoreductase structure (2015), J. Biol. Chem., 290, 21985-21995 .
[Szczepaniak 2013] Szczepaniak, K.; Worch, R.; Grzyb, J. Ferredoxin NADP+ oxidoreductase in junction with CdSe/ZnS quantum dots Characteristics of an enzymatically active nanohybrid (2013), J. Phys. Condens. Matter, 25, 194162 .
[Seo 2015b] Seo, D.; Naito, H.; Nishimura, E.; Sakurai, T. Replacement of Tyr50 stacked on the si-face of the isoalloxazine ring of the flavin adenine dinucleotide prosthetic group modulates Bacillus subtilis ferredoxin-NADP+ oxidoreductase activity toward NADPH (2015), Photosynth. Res., 125, 321-328 .
[Seo 2016] Seo, D.; Kitashima, M.; Sakurai, T.; Inoue, K. Kinetics of NADP+/NADPH reduction-oxidation catalyzed by the ferredoxin-NAD(P)+ reductase from the green sulfur bacterium Chlorobaculum tepidum (2016), Photosynth. Res., 130, 479-489 .
[Shinohara 2017] Shinohara, F.; Kurisu, G.; Hanke, G.; Bowsher, C.; Hase, T.; Kimata-Ariga, Y. Structural basis for the isotype-specific interactions of ferredoxin and ferredoxin NADP+ oxidoreductase an evolutionary switch between photosynthetic and heterotrophic assimilation (2017), Photosynth. Res., 134, 281-289 .
[Tewari 2014] Tewari, R.; Satoh, M.; Kado, S.; Mishina, K.; Anma, M.; Enami, K.; Hanaoka, M.; Watanabe, M. Overproduction of stromal ferredoxin NADPH oxidoreductase in H2O2-accumulating Brassica napus leaf protoplasts (2014), Plant Mol. Biol., 86, 627-639 .
[Kinoshita 2017] Kinoshita, M.; Kim, J.Y.; Kume, S.; Lin, Y.; Mok, K.H.; Kataoka, Y.; Ishimori, K.; Markova, N.; Kurisu, G.; Hase, T.; Lee, Y.H. Energetic basis on interactions between ferredoxin and ferredoxin NADP+ reductase at varying physiological conditions (2017), Biochem. Biophys. Res. Commun., 482, 909-915 .
[Soldano 2014] Soldano, A.; Yao, H.; Rivera, M.; Ceccarelli, E.A.; Catalano-Dupuy, D.L. Heme-iron utilization by Leptospira interrogans requires a heme oxygenase and a plastidic-type ferredoxin-NADP+ reductase (2014), Biochim. Biophys. Acta, 1840, 3208-3217 .
[Kinoshita 2015] Kinoshita, M.; Kim, J.Y.; Kume, S.; Sakakibara, Y.; Sugiki, T.; Kojima, C.; Kurisu, G.; Ikegami, T.; Hase, T.; Kimata-Ariga, Y.; Lee, Y.H. Physicochemical nature of interfaces controlling ferredoxin NADP+ reductase activity through its interprotein interactions with ferredoxin (2015), Biochim. Biophys. Acta, 1847, 1200-1211 .
[Yan 2015] Yan, R.; Adinolfi, S.; Pastore, A. Ferredoxin, in conjunction with NADPH and ferredoxin-NADP reductase, transfers electrons to the IscS/IscU complex to promote iron-sulfur cluster assembly (2015), Biochim. Biophys. Acta, 1854, 1113-1117 .
[Grzyb 2018] Grzyb, J.; Gieczewska, K.; Labuz, J.; Sztatelman, O. Detailed characterization of Synechocystis PCC 6803 ferredoxin NADP+ oxidoreductase interaction with model membranes (2018), Biochim. Biophys. Acta, 1860, 281-291 .
[Vorphal 2017] Vorphal, M.A.; Bruna, C.; Wandersleben, T.; Dagnino-Leone, J.; Lobos-Gonzalez, F.; Uribe, E.; Martinez-Oyanedel, J.; Bunster, M. Molecular and functional characterization of ferredoxin NADP(H) oxidoreductase from Gracilaria chilensis and its complex with ferredoxin (2017), Biol. Res., 50, 39 .
[Nguyen 2017] Nguyen, D.M.N.; Schut, G.J.; Zadvornyy, O.A.; Tokmina-Lukaszewska, M.; Poudel, S.; Lipscomb, G.L.; Adams, L.A.; Dinsmore, J.T.; Nixon, W.J.; Boyd, E.S.; Bothner, B.; Peters, J.W.; Adams, M.W.W. Two functionally distinct NADP+-dependent ferredoxin oxidoreductases maintain the primary redox balance of Pyrococcus furiosus (2017), J. Biol. Chem., 292, 14603-14616 .
[Mosebach 2017] Mosebach, L.; Heilmann, C.; Mutoh, R.; Gaebelein, P.; Steinbeck, J.; Happe, T.; Ikegami, T.; Hanke, G.; Kurisu, G.; Hippler, M. Association of ferredoxin NADP+ oxidoreductase with the photosynthetic apparatus modulates electron transfer in Chlamydomonas reinhardtii (2017), Photosynth. Res., 134, 291-306 .
[Seo 2018] Seo, D.; Asano, T. C-terminal residues of ferredoxin-NAD(P)+ reductase from Chlorobaculum tepidum are responsible for reaction dynamics in the hydride transfer and redox equilibria with NADP+/NADPH (2018), Photosynth. Res., 136, 275-290 .
[Koskela 2018] Koskela, M.M.; Dahlstroem, K.M.; Goni, G.; Lehtimaeki, N.; Nurmi, M.; Velazquez-Campoy, A.; Hanke, G.; Boelter, B.; Salminen, T.A.; Medina, M.; Mulo, P. Arabidopsis FNRL protein is an NADPH-dependent chloroplast oxidoreductase resembling bacterial ferredoxin-NADP+ reductases (2018), Physiol. Plant., 162, 177-190 .
[Seo 2014] Seo, D.; Asano, T.; Komori, H.; Sakurai, T. Role of the C-terminal extension stacked on the re-face of the isoalloxazine ring moiety of the flavin adenine dinucleotide prosthetic group in ferredoxin-NADP+ oxidoreductase from Bacillus subtilis (2014), Plant Physiol. Biochem., 81, 143-148 .
[Boonma 2017] Boonma, S.; Romsang, A.; Duang-Nkern, J.; Atichartpongkul, S.; Trinachartvanit, W.; Vattanaviboon, P.; Mongkolsuk, S. The FinR-regulated essential gene fprA, encoding ferredoxin NADP+ reductase Roles in superoxide-mediated stress protection and virulence of Pseudomonas aeruginosa (2017), PLoS ONE, 12, e0172071 .
[Ittarat 2021] Ittarat, W.; Sato, T.; Kitashima, M.; Sakurai, H.; Inoue, K.; Seo, D. Rubredoxin from the green sulfur bacterium Chlorobaculum tepidum donates a redox equivalent to the flavodiiron protein in an NAD(P)H dependent manner via ferredoxin-NAD(P)+ oxidoreductase (2021), Arch. Microbiol., 203, 799-808 .
[Perez-Amigot 2019] Perez-Amigot, D.; Taleb, V.; Boneta, S.; Anoz-Carbonell, E.; Sebastian, M.; Velazquez-Campoy, A.; Polo, V.; Martinez-Julvez, M.; Medina, M. Towards the competent conformation for catalysis in the ferredoxin-NADP+ reductase from the Brucella ovis pathogen (2019), Biochim. Biophys. Acta, 1860, 148058.
[Grabsztunowicz 2021] Grabsztunowicz, M.; Rantala, M.; Ivanauskaite, A.; Blomster, T.; Koskela, M.M.; Vuorinen, K.; Tyystjaervi, E.; Burow, M.; Overmyer, K.; Maehoenen, A.P.; Mulo, P. Root-type ferredoxin-NADP+ oxidoreductase isoforms in Arabidopsis thaliana expression patterns, location and stress responses (2021), Plant Cell Environ., 44, 548-558.